probable oxidoreductase (PA3567)

Organism: Pseudomonas aeruginosa PAO1
Location: Cytoplasmic
General function: oxidation-reduction process
Specific function: zinc ion binding, oxidoreductase activity